Relations of Homo sapiens SLC39A12-AS1 in Comparative Toxicogenomics Database, through Pathway Commons

SLC39A12-AS1 is affected by butanal [PMID 26079696].